Relations of Homo sapiens PSMD1 in Comparative Toxicogenomics Database, through Pathway Commons
This database curates links between chemicals and genes. Its gene-to-gene pairs are inferred by rule, often only because both genes are linked to the same chemical, so the cited papers may not show a direct effect.

PSMD1 changes the state of MAF1 [PMID 31645432].
PSMD1 has its state changed by OGA.
PSMD1 is affected by Arsenic [PMID 25304211]; Arsenic Trioxide [PMID 20458559, 29633893]; Delta(9)-tetrahydrocannabinol [PMID 18454173]; FR900359 [PMID 37730182]; Lactic Acid [PMID 30851411]; Lithium [PMID 19949822]; N-benzyloxycarbonyl-L-leucyl-L-leucyl-L-leucinal [PMID 31806706]; Resveratrol [PMID 23557933]; acrolein [PMID 32699268]; aflatoxin B1 [PMID 27153756]; alpha-pinene [PMID 32699268]; aristolochic acid A [PMID 33212167]; bisphenol A [PMID 34186270]; caffeine [PMID 35688186]; cobalt dichloride [PMID 19376846, 24386269, 24612858]; copper(II) chloride [PMID 17211630]; copper(II) sulfate [PMID 19549813]; diethylstilbestrol [PMID 36621641]; elesclomol [PMID 18723479]; enzyme inhibitor [PMID 23301498]; ethyl methanesulfonate [PMID 23649840]; formaldehyde [PMID 23649840]; hydralazine [PMID 17183730]; ivermectin [PMID 32959892]; lead(0) [PMID 19921347].
PSMD1 is affected by ozone [PMID 32699268]; polycyclic arene [PMID 22579512]; sodium arsenite [PMID 29361514, 34032870]; temozolomide [PMID 31758290]; thapsigargin [PMID 22378314]; tunicamycin [PMID 22378314, 29453283]; valproic acid [PMID 17183730, 21318169, 23179753, 25979313, 29154799]; volatile organic compound [PMID 32699268].